Pathway: pyridoxal 5'-phosphate biosynthesis
Organism: Caldivirga maquilingensis (strain ATCC 700844 / DSM 13496 / JCM 10307 / IC-167)

Class: Cofactor biosynthesis

Member: Pyridoxal 5'-phosphate synthase subunit PdxT, gene pdxT (Cmaq_1787), UniProt A8MAY1, EC 4.3.3.6, 3.5.1.2
  aldehydo-D-ribose 5-phosphate + D-glyceraldehyde 3-phosphate + L-glutamine = pyridoxal 5'-phosphate + L-glutamate + phosphate + 3 H2O + H(+) [RHEA:31507]
  L-glutamine + H2O = L-glutamate + NH4(+) [RHEA:15889]
  Evidence for the pathway: by sequence model
